(2E,6E)-farnesol + NADPH + O2 + H(+) = (2E,6E)-omega-hydroxy-farnesol + NADP(+) + H2O
Rhea reaction RHEA:43984

Left side:
- (2E,6E)-farnesol [(2-trans,6-trans)-farnesol]: CHEBI:16619; formula C15H26O, charge 0; SMILES CC(C)=CCC/C(C)=C/CC/C(C)=C/CO
- NADPH [NADPH(4−)]: CHEBI:57783; formula C21H26N7O17P3, charge -4; SMILES NC(=O)C1=CN([C@@H]2O[C@H](COP(=O)([O-])OP(=O)([O-])OC[C@H]3O[C@@H](n4cnc5c(N)ncnc54)[C@H](OP(=O)([O-])[O-])[C@@H]3O)[C@@H](O)[C@H]2O)C=CC1
- O2 [dioxygen]: CHEBI:15379; formula O2, charge 0; SMILES O=O
- H(+) [hydron]: CHEBI:15378; formula H, charge 1; SMILES [H+]
Right side:
- (2E,6E)-omega-hydroxy-farnesol [(2E,6E,10E)-ω-hydroxyfarnesol]: CHEBI:83951; formula C15H26O2, charge 0; SMILES C/C(=C\CC/C(C)=C/CC/C(C)=C/CO)CO
- NADP(+) [NADP(3−)]: CHEBI:58349; formula C21H25N7O17P3, charge -3; SMILES NC(=O)c1ccc[n+]([C@@H]2O[C@H](COP(=O)([O-])OP(=O)([O-])OC[C@H]3O[C@@H](n4cnc5c(N)ncnc54)[C@H](OP(=O)([O-])[O-])[C@@H]3O)[C@@H](O)[C@H]2O)c1
- H2O [water]: CHEBI:15377; formula H2O, charge 0; SMILES O
Reaction SMILES (left to right): CC(C)=CCC/C(C)=C/CC/C(C)=C/CO.NC(=O)C1=CN([C@@H]2O[C@H](COP(=O)([O-])OP(=O)([O-])OC[C@H]3O[C@@H](N4C=NC5=C4N=CN=C5N)[C@H](OP(=O)([O-])[O-])[C@@H]3O)[C@@H](O)[C@H]2O)C=CC1.O=O.[H+]>>C/C(=C\CC/C(C)=C/CC/C(C)=C/CO)CO.NC(=O)C1=CC=C[N+]([C@@H]2O[C@H](COP(=O)([O-])OP(=O)([O-])OC[C@H]3O[C@@H](N4C=NC5=C4N=CN=C5N)[C@H](OP(=O)([O-])[O-])[C@@H]3O)[C@@H](O)[C@H]2O)=C1.[H]O[H]
Status: approved, chemically balanced.

Enzymes curated in Swiss-Prot (1 proteins, 1 organisms):
- Mycobacterium tuberculosis (strain ATCC 25618 / H37Rv): cyp124, Methyl-branched lipid omega-hydroxylase (P9WPP3; physiological direction left-to-right; experimental; PMID:19933331)

Literature: PMID:19933331
